EC 1.1.1.252: tetrahydroxynaphthalene reductase (BRENDA) (part 1 of 2)
Reaction: Scytalone + NADP+ = 1,3,6,8-Tetrahydroxynaphthalene + NADPH + H+
Class: Oxidoreductases > Acting on the CH-OH group of donors > With NAD+ or NADP+ as acceptor
Synonyms: 1,3,6,8-tetrahydroxynaphthalene reductase, 1,3,8-trihydroxynaphthalene reductase, 3HNR, 4HN, BdsA, EC 1.3.1.50, hydroxynaphthalene reductase, MGG_02252, NADPH-dependent naphthol reductase, naphthol reductase, reductase, naphthol, reductase, naphthol (Magnaporthe grisea clone pAV501 precursor reduced), T4HN reductase, T4HNR, tetrahydroxynaphthalene reductase (Magnaporthe grisea clone pAV501), THNR, trihydroxynaphthalene reductase

Protein in Curvularia lunata: studied in [Brunskole 2008, Brunskole 2009, Stojan 2009, Kristan 2009]
Reaction and mechanism in Curvularia lunata: scytalone + NADP+ = 1,3,6,8-tetrahydroxynaphthalene + NADPH + H+ (the catalytic triad is formed by residues S149, Y163, and K167) [Brunskole 2008]
Natural substrates and products in Curvularia lunata: 1,3,8-trihydroxynaphthalene + NADPH + H+ -> vermelone + NADP+ (the enzyme is an essential enzyme in the biosynthesis of fungal melanin) [Brunskole 2008]; 1,3,8-trihydroxynaphthalene + NADPH + H+ -> vermelone + NADP+ [Kristan 2009]
Substrates and products in Curvularia lunata: 1,3,8-trihydroxynaphthalene + NADPH + H+ -> vermelone + NADP+ [Brunskole 2008]; 2,3-dihydro-2,5-dihydroxy-4H-benzopyran-4-one + NADP+ -> 4,5-dihydroxy-2H-benzopyran-2-one + NADPH + H+ [Brunskole 2009, Stojan 2009, Kristan 2009]; 1,4-androstadiene-3,17-dione + NADPH + H+ -> ? + NADP+ (poor substrate of 3HNR) [Kristan 2009]; 2,(5alpha)-androstene-17-one + NADPH + H+ -> ? + NADP+ [Kristan 2009]; 4-androstene-3,17-dione + NADPH + H+ -> ? + NADP+ (poor substrate of 3HNR) [Kristan 2009]; 4-estrene-3,17-dione + NADPH + H+ -> ? + NADP+ (poor substrate of 3HNR) [Kristan 2009]; 5-androstene-3beta-ol-17-one + NADPH + H+ -> ? + NADP+ [Kristan 2009]; 5alpha-androstane-3,17-dione + NADPH + H+ -> ? + NADP+ (best steroid substrate for 3HNR) [Kristan 2009]; 5alpha-androstane-3-one + NADPH + H+ -> ? + NADP+ [Kristan 2009]; 5alpha-androstane-3alpha-ol-17-one + NADPH + H+ -> ? + NADP+ [Kristan 2009]; 5alpha-androstane-3beta-ol-17-one + NADPH + H+ -> ? + NADP+ [Kristan 2009]; no activity with estrone [Kristan 2009]
Cofactors in Curvularia lunata: NADPH [Brunskole 2008]; NADP+ [Brunskole 2009, Stojan 2009]
Inhibitors (-) in Curvularia lunata: 1H-indene-1,3(2H)-dione [Brunskole 2008]; 2,3-Dihydro-2,5-dihydroxy-4H-benzopyran-4-one (DDBO, an artificial substrate, chemical synthesis method development, overview) [Brunskole 2008]; diclofenac [Brunskole 2008]; ethyl 6-methyl-4-oxo-4H-chromene-2-carboxylate [Brunskole 2008]; ethyl 6-methyl-8-nitro-4-oxo-4H-chromene-2-carboxylate [Brunskole 2008]; etodolac [Brunskole 2008]; nabumetone [Brunskole 2008]; 3,7-dihydroxyflavone (inhibits by 24%) [Brunskole 2009]; 3-hydroxyflavone (inhibits by 22%) [Brunskole 2009]; 5,7-dihydroxyflavone (inhibits by 88%) [Brunskole 2009]; 5-hydroxyflavone (inhibits by 30%) [Brunskole 2009]; 5-methoxyflavone (inhibits by 12%) [Brunskole 2009]; 6-hydroxyflavone (inhibits by 15%) [Brunskole 2009]; 7,4'-Dihydroxyflavone (inhibits by 51%) [Brunskole 2009]; 7-hydroxyflavone (inhibits by 9%) [Brunskole 2009]; acacetin (inhibits by 90%) [Brunskole 2009]; apigenin (acts as competititive inhibitor of 3HNR, inhibits by 90%. The inhibitor is stacked between the phenol ring of Tyr208 and the coenzyme nicotinamide moiety, forming two Hbonds with Ser149 and Ser228, and Ser149 and Tyr163, respectively. It affects fungal pigmentation and growth) [Brunskole 2009]; baicalein (affects fungal pigmentation and growth, inhibits by 75%) [Brunskole 2009]; Biochanin A (acts as competititive inhibitor of 3HNR. The inhibitor is stacked between the phenol ring of Tyr208 and the coenzyme nicotinamide moiety, forming two Hbonds with Ser149 and Ser228, and Ser149 and Tyr163, respectively) [Brunskole 2009]; chrysoeriol (inhibits by 55%) [Brunskole 2009]; diosmetin (inhibits by 83%) [Brunskole 2009]; fisetin (inhibits by 12%) [Brunskole 2009]; flavanone (inhibits by 9%) [Brunskole 2009]; flavone (inhibits by 38%) [Brunskole 2009]; genistein (inhibits by 19%) [Brunskole 2009]; genkwanin (inhibits by 28%) [Brunskole 2009]; kaempferol (inhibits by 81%) [Brunskole 2009]; luteolin (inhibits by 83%) [Brunskole 2009]; not inhibited by daidzein [Brunskole 2009]; myricetin (inhibits by 13%) [Brunskole 2009]; naringenin (inhibits by 56%) [Brunskole 2009]; pinostrobin (inhibits by 38%) [Brunskole 2009]; quercetin (inhibits by 52%) [Brunskole 2009]; scutellarein (inhibits by 67%) [Brunskole 2009]; 2,3-Dihydro-2,5-dihydroxy-4H-benzopyran-4-one (activity of the holoenzyme is inhibited by high substrate concentrations. Apigenin prevents the substrate inhibition at high substrate concentrations) [Stojan 2009]; apigenin (strong inhibition of 3HNR by apigenin at low 2,3-dihydro-2,5-dihydroxy-4H-benzopyran-4-one concentrations and a steep increase of the activity at higher 2,3-dihydro-2,5-dihydroxy-4H-benzopyran-4-one concentrations) [Stojan 2009]
Inhibitors (-) in Curvularia lunata: 3,7-dihydroxyflavone [Kristan 2009]; 3-hydroxyflavone [Kristan 2009]; 5,7-dihydroxyflavone (potent inhibitor of 3HNR) [Kristan 2009]; 5-hydroxyflavone [Kristan 2009]; 5-methoxyflavone [Kristan 2009]; 5-methyl-(1,2,4)-triazolo[3,4-b]benzothiazole (tricyclazole, specific inhibitor of 3HNR) [Kristan 2009]; apigenin (potent inhibitor of 3HNR) [Kristan 2009]; Biochanin A [Kristan 2009]; kaempferol (potent inhibitor of 3HNR) [Kristan 2009]; luteolin (potent inhibitor of 3HNR) [Kristan 2009]; naringenin [Kristan 2009]
Ki in Curvularia lunata: 0.017 mM for 1H-indene-1,3(2H)-dione (pH 7.0) [Brunskole 2008]; 0.017 mM for etodolac (pH 7.0) [Brunskole 2008]; 0.108 mM for diclofenac (pH 7.0) [Brunskole 2008]; 0.108 mM for ethyl 6-methyl-4-oxo-4H-chromene-2-carboxylate (pH 7.0) [Brunskole 2008]; 0.111 mM for nabumetone (pH 7.0) [Brunskole 2008]; 0.111 mM for ethyl 6-methyl-8-nitro-4-oxo-4H-chromene-2-carboxylate (pH 7.0) [Brunskole 2008]; 0.0012 mM for apigenin [Brunskole 2009]; 0.0022 mM for acacetin [Brunskole 2009]; 0.0026 mM for 5,7-dihydroxyflavone [Brunskole 2009]; 0.0026 mM for diosmetin [Brunskole 2009]; 0.0031 mM for luteolin [Brunskole 2009]; 0.0036 mM for kaempferol [Brunskole 2009]; 0.0054 mM for baicalein (at 0.04 mM 2,3-dihydro-2,5-dihydroxy-4H-benzopyran-4-one, at pH 7.0 and 25°C) [Brunskole 2009]; 0.0054 mM for Biochanin A (at 0.04 mM 2,3-dihydro-2,5-dihydroxy-4H-benzopyran-4-one, at pH 7.0 and 25°C) [Brunskole 2009]; 0.0068 mM for scutellarein (at 0.04 mM 2,3-dihydro-2,5-dihydroxy-4H-benzopyran-4-one, at pH 7.0 and 25°C) [Brunskole 2009]; 0.0081 mM for chrysoeriol (at 0.04 mM 2,3-dihydro-2,5-dihydroxy-4H-benzopyran-4-one, at pH 7.0 and 25°C) [Brunskole 2009]; 0.01 mM for 7,4'-Dihydroxyflavone (at 0.04 mM 2,3-dihydro-2,5-dihydroxy-4H-benzopyran-4-one, at pH 7.0 and 25°C) [Brunskole 2009]; 0.012 mM for quercetin (at 0.04 mM 2,3-dihydro-2,5-dihydroxy-4H-benzopyran-4-one, at pH 7.0 and 25°C) [Brunskole 2009]; 0.012 mM for naringenin (at 0.04 mM 2,3-dihydro-2,5-dihydroxy-4H-benzopyran-4-one, at pH 7.0 and 25°C) [Brunskole 2009]; 0.025 mM for flavone (at 0.04 mM 2,3-dihydro-2,5-dihydroxy-4H-benzopyran-4-one, at pH 7.0 and 25°C) [Brunskole 2009]
IC50 in Curvularia lunata: 0.0031 mM for apigenin (at 0.04 mM 2,3-dihydro-2,5-dihydroxy-4H-benzopyran-4-one, at pH 7.0 and 25°C) [Brunskole 2009]; 0.0049 mM for acacetin (at 0.04 mM 2,3-dihydro-2,5-dihydroxy-4H-benzopyran-4-one, at pH 7.0 and 25°C) [Brunskole 2009]; 0.0057 mM for diosmetin (at 0.04 mM 2,3-dihydro-2,5-dihydroxy-4H-benzopyran-4-one, at pH 7.0 and 25°C) [Brunskole 2009]; 0.0058 mM for 5,7-dihydroxyflavone (at 0.04 mM 2,3-dihydro-2,5-dihydroxy-4H-benzopyran-4-one, at pH 7.0 and 25°C) [Brunskole 2009]; 0.0068 mM for luteolin (at 0.04 mM 2,3-dihydro-2,5-dihydroxy-4H-benzopyran-4-one, at pH 7.0 and 25°C) [Brunskole 2009]; 0.0079 mM for kaempferol (at 0.04 mM 2,3-dihydro-2,5-dihydroxy-4H-benzopyran-4-one, at pH 7.0 and 25°C) [Brunskole 2009]; 0.012 mM for baicalein (at 0.04 mM 2,3-dihydro-2,5-dihydroxy-4H-benzopyran-4-one, at pH 7.0 and 25°C) [Brunskole 2009]; 0.012 mM for Biochanin A (at 0.04 mM 2,3-dihydro-2,5-dihydroxy-4H-benzopyran-4-one, at pH 7.0 and 25°C) [Brunskole 2009]; 0.015 mM for scutellarein (at 0.04 mM 2,3-dihydro-2,5-dihydroxy-4H-benzopyran-4-one, at pH 7.0 and 25°C) [Brunskole 2009]; 0.018 mM for chrysoeriol (at 0.04 mM 2,3-dihydro-2,5-dihydroxy-4H-benzopyran-4-one, at pH 7.0 and 25°C) [Brunskole 2009]; 0.023 mM for 7,4'-Dihydroxyflavone (at 0.04 mM 2,3-dihydro-2,5-dihydroxy-4H-benzopyran-4-one, at pH 7.0 and 25°C) [Brunskole 2009]; 0.026 mM for quercetin (at 0.04 mM 2,3-dihydro-2,5-dihydroxy-4H-benzopyran-4-one, at pH 7.0 and 25°C) [Brunskole 2009]; 0.026 mM for naringenin (at 0.04 mM 2,3-dihydro-2,5-dihydroxy-4H-benzopyran-4-one, at pH 7.0 and 25°C) [Brunskole 2009]; 0.055 mM for flavone (at 0.04 mM 2,3-dihydro-2,5-dihydroxy-4H-benzopyran-4-one, at pH 7.0 and 25°C) [Brunskole 2009]; 0.0031 mM for apigenin (at 0.04 mM 2,3-dihydro-2,5-dihydroxy-4H-benzopyran-4-one) [Kristan 2009]; 0.0058 mM for 5,7-dihydroxyflavone (at 0.04 mM 2,3-dihydro-2,5-dihydroxy-4H-benzopyran-4-one) [Kristan 2009]; 0.0068 mM for luteolin (at 0.04 mM 2,3-dihydro-2,5-dihydroxy-4H-benzopyran-4-one) [Kristan 2009]; 0.0079 mM for kaempferol (at 0.04 mM 2,3-dihydro-2,5-dihydroxy-4H-benzopyran-4-one) [Kristan 2009]; 0.012 mM for Biochanin A (at 0.04 mM 2,3-dihydro-2,5-dihydroxy-4H-benzopyran-4-one) [Kristan 2009]; 0.025 mM for 3-hydroxyflavone (at 0.04 mM 2,3-dihydro-2,5-dihydroxy-4H-benzopyran-4-one) [Kristan 2009]; 0.025 mM for 5-hydroxyflavone (at 0.04 mM 2,3-dihydro-2,5-dihydroxy-4H-benzopyran-4-one) [Kristan 2009]; 0.025 mM for 3,7-dihydroxyflavone (at 0.04 mM 2,3-dihydro-2,5-dihydroxy-4H-benzopyran-4-one) [Kristan 2009]
IC50 in Curvularia lunata: 0.025 mM for 5-methoxyflavone (at 0.04 mM 2,3-dihydro-2,5-dihydroxy-4H-benzopyran-4-one) [Kristan 2009]; 0.026 mM for naringenin (at 0.04 mM 2,3-dihydro-2,5-dihydroxy-4H-benzopyran-4-one) [Kristan 2009]
KM in Curvularia lunata: 0.033 mM for 2,3-Dihydro-2,5-dihydroxy-4H-benzopyran-4-one (at pH 7.0 and 25°C) [Brunskole 2009]
Specific activity in Curvularia lunata: 11 µmol/min/mg (2,3-dihydro-2,5-dihydroxy-4H-benzopyran-4-one converted by the recombinant protein) [Brunskole 2009]
Subunits in Curvularia lunata: enzyme homology modelling, overview [Brunskole 2008]
pH optimum in Curvularia lunata: 7 (assay at) [Brunskole 2008]; 8-9 (optimal pH for oxidation of 2,3-dihydro-2,5-dihydroxy-4H-benzopyran-4-one) [Kristan 2009]
Temperature optimum in Curvularia lunata: 25-30 °C (optimal temperature for oxidation of 2,3-dihydro-2,5-dihydroxy-4H-benzopyran-4-one) [Kristan 2009]
Cloning in Curvularia lunata: GST-tagged enzyme expression in Escherichia coli [Brunskole 2008]; expressed as a glutathione S-transferase (GST)-fusion protein in Escherichia coli BL21-AI cells [Brunskole 2009]; expressed as a glutathione S-transferase (GST)-fusion protein in Escherichia coli BL21 cells [Stojan 2009, Kristan 2009]
Purification in Curvularia lunata: recombinant GST-tagged enzyme from Escherichia coli by glutathione affinity chromatography [Brunskole 2008]; by affinity binding followed by cleavage with thrombin [Brunskole 2009, Stojan 2009, Kristan 2009]
Application in Curvularia lunata: drug development (the enzyme represents a target for the development of fungicides and antimicotics) [Brunskole 2008]; drug development (flavonoids inhibit 3HNR, which can thus be considered a potential target for flavonoid action. In addition to being a known target for different fungicides, 3HNR can also serve as an interesting and novel target for the development of antimycotics) [Brunskole 2009]
Names used in Curvularia lunata: 3HNR [Brunskole 2008, Brunskole 2009, Stojan 2009, Kristan 2009]; trihydroxynaphthalene reductase [Brunskole 2008, Brunskole 2009, Stojan 2009, Kristan 2009]

Protein in Pyricularia grisea: studied in [Vidal-Cros 1994, Thompson 1997, Andersson 1996a, Andersson 1996b, Thompson 1998, Andersson 1997, Schaetzle 2012]; Q9HFV6 [Zhang 2009, Saha 2019]
Natural substrates and products in Pyricularia grisea: 1,3,6,8-Tetrahydroxynaphthalene + NADPH; comment, then products: the enzyme is involved in the biosynthesis of melanin Scytalone + NADP+ [Vidal-Cros 1994]; 1,3,6,8-Tetrahydroxynaphthalene + NADPH -> Scytalone + NADP+ (the enzyme is involved in the biosynthesis of melanin) [Thompson 1997, Thompson 1998]; 1,3,6,8-Tetrahydroxynaphthalene + NADPH -> Scytalone + NADP+ (essential reaction in the biosynthesis of melanin) [Andersson 1996b]; 1,3,6,8-tetrahydroxynaphthalene + NADPH + H+ -> scytalone + NADP+ (reduction reaction via the via the 3-keto tautomer of 1,3,6,8-tetrahydroxynaphthalene) [Schaetzle 2012]
Substrates and products in Pyricularia grisea: 1,3,6,8-Tetrahydroxynaphthalene + NADPH -> Scytalone + NADP+ [Vidal-Cros 1994, Andersson 1996b]; 1,3,6,8-Tetrahydroxynaphthalene + NADPH the enzyme is involved in the biosynthesis of melanin; products: Scytalone + NADP+ [Vidal-Cros 1994]; 1,3,8-trihydroxynaphthalene + NADPH + H+ -> vermelone + NADP+ [Vidal-Cros 1994, Andersson 1996b]; 1,3,6,8-Tetrahydroxynaphthalene + NADPH -> Scytalone + NADP+ (product: r) [Thompson 1997]; 1,3,8-trihydroxynaphthalene + NADPH + H+ -> vermelone + NADP+ (ordered sequential mechanism with nucleotide binding first and leaving last) [Thompson 1997]; 2,3-Dihydro-2,5-dihydroxy-4H-benzopyran-4-one + NAD+ -> ? [Thompson 1997]; 2,3-Dihydro-2,5-dihydroxy-4H-benzopyran-4-one + NADP+ -> 4,5-Dihydroxy-2H-benzopyran-2-one + NADPH [Thompson 1997]; Phenanthrenequinone + NADPH -> ? [Thompson 1997]; 1,3,8-trihydroxynaphthalene + NADPH + H+ -> vermelone + NADP+ (r) [Andersson 1996a]; 1,3,8-trihydroxynaphthalene + NADPH + H+ -> vermelone + NADP+ (1,3,8-trihydroxynaphthalene rapidly autooxidizes) [Thompson 1998]; 2,3-Dihydro-2,5-dihydroxy-4H-benzopyran-4-one + NADP+ -> 4,5-Dihydroxy-2H-benzopyran-2-one + NADPH (ir) [Thompson 1998]; 2,3-Dihydro-2,5-dihydroxy-4H-benzopyran-4-one + NADP+ -> 4,5-Dihydroxy-2H-benzopyran-2-one + NADPH (substrate and product are stable in aerated aqueous solution) [Thompson 1998]; 1,3,6,8-tetrahydroxynaphthalene + NADPH + H+ -> scytalone + NADP+ (with enatiomeric excess of over 95%, reduction reaction via the via the 3-oxo tautomer of 1,3,6,8-tetrahydroxynaphthalene) [Schaetzle 2012]; 1,3,6-trihydroxynaphthalene + NADPH + H+ -> (R)-8-deoxyscytalone + NADP+ [Schaetzle 2012]; 1,3-dihydroxynaphthalene + NADPH + H+ -> 3-hydroxy-3,4-dihydronaphthalen-1(2H)-one + NADP+ (very low activity) [Schaetzle 2012]; 2-methylcyclohexanone + NADPH + H+ -> trans-2-methylcyclohexanol + NADP+ [Schaetzle 2012]; 2-tetralone + NADPH + H+ -> 2-tetralol + NADP+ (high activity, almost complete conversion) [Schaetzle 2012]; 5-hydroxy-2-tetralone + NADPH + H+ -> 5-hydroxy-2-tetralol + NADP+ [Schaetzle 2012]; 5-methoxy-2-tetralone + NADPH + H+ -> 5-methoxy-2-tetralol + NADP+ (high activity, almost complete conversion) [Schaetzle 2012]; 6-hydroxy-2-tetralone + NADPH + H+ -> 6-hydroxy-2-tetralol + NADP+ [Schaetzle 2012]; 6-methoxy-2-tetralone + NADPH + H+ -> 6-methoxy-2-tetralol + NADP+ [Schaetzle 2012]; 7-hydroxy-2-tetralone + NADPH + H+ -> 7-hydroxy-2-tetralol + NADP+ (high activity, almost complete conversion) [Schaetzle 2012]
Substrates and products in Pyricularia grisea: 7-methoxy-2-tetralone + NADPH + H+ -> 7-methoxy-2-tetralol + NADP+ (high activity, almost complete conversion) [Schaetzle 2012]; 8-hydroxy-2-tetralone + NADPH + H+ -> 8-hydroxy-2-tetralol + NADP+ (high activity, almost complete conversion) [Schaetzle 2012]; 8-methoxy-2-tetralone + NADPH + H+ -> 8-methoxy-2-tetralol + NADP+ (high activity, almost complete conversion) [Schaetzle 2012]; (2S)-2,8-dihydroxy-2,3-dihydronaphthalene-1,4-dione + NADPH + H+ -> (2S,4R)-2,4,8-trihydroxy-3,4-dihydronaphthalen-1(2H)-one + NADP+ [Saha 2019]; 1-(1,6,8-trihydroxy-3-methylnaphthalen-2-yl)ethan-1-one + NADPH + H+ -> ? + NADP+ [Saha 2019]; 1-(1,8-dihydroxy-3-methylnaphthalen-2-yl)ethan-1-one + NADPH + H+ -> ? + NADP+ [Saha 2019]; 1-(3,6,8-trihydroxy-1-methylnaphthalen-2-yl)ethan-1-one + NADPH + H+ -> ? + NADP+ [Saha 2019]; 2,8-dihydroxynaphthalene-1,4-dione + NADPH + H+ -> (2S)-2,8-dihydroxy-2,3-dihydronaphthalene-1,4-dione + NADP+ [Saha 2019]; 2-hydroxyjuglone + NADPH + H+ -> (3S,4R)-3,4,8-trihydroxy-1-tetralone + NADP+ [Saha 2019]; 6-acetyl-2,5-dihydroxy-7-methylnaphthalene-1,4-dione + 2 NADPH + 2 H+ -> (3S,4R)-7-acetyl-3,4,8-trihydroxy-6-methyl-3,4-dihydronaphthalen-1(2H)-one + 2 NADP+ [Saha 2019]; 6-acetyl-2-hydroxy-5,7-dimethyl-4a,8a-dihydronaphthalene-1,4-dione + NADPH + H+ -> ? + NADP+ [Saha 2019]; lawsone + 2 NADPH + 2 H+ -> (3S,4R)-3,4-dihydroxy-1-tetralone + 2 NADP+ [Saha 2019]; no substrates: menadione, plumbagin, 2-methoxy-1,4-naphthoquinone, 2-methoxyjuglone, 2-hydroxy-3-methyl-1,4-naphthoquinone [Saha 2019]
Cofactors in Pyricularia grisea: NADPH [Vidal-Cros 1994, Thompson 1997, Andersson 1996a, Schaetzle 2012]; NAD+ [Thompson 1997]; NADP+ [Thompson 1997, Andersson 1996a]; NADPH (coenzyme specificity is partly conferred by the interaction of a single basic residue, Arg39, with the 2' phosphate group of NADPH) [Andersson 1996b]
Inhibitors (-) in Pyricularia grisea: Tricyclazole [Thompson 1997, Andersson 1996a]; Tricyclazole (binds at the active site in the vicinity of the NADPH nicotinamide ring) [Andersson 1996b]; Tricyclazole determination of sensitivity to tricyclazole of 129 single-conidial isolates of rice blast fungus Magnaporthe grisea. Sensitivities of GY-6 and DY-2, the most sensitive isolates, to tricyclazole are both unstable in sub-cultured single-conidial offspring isolates, with respective mean EC50 values of 5.40 and 4.50 mg/l calculated from seedling tests. There is no amino acid difference between them in the coding sequences of 1,3,6,8-tetrahydroxynaphthalene reductase and 1,3,8-trihydroxynaphthalene reductase among the isolates [Zhang 2009]
KM in Pyricularia grisea: 0.003 mM for Phenanthrenequinone [Thompson 1997]; 0.005 mM for 2,3-Dihydro-2,5-dihydroxy-4H-benzopyran-4-one [Thompson 1997, Thompson 1998]; 0.006 mM for Scytalone [Thompson 1997]; 0.021 mM for NADPH (with phenanthrenequinone as cosubstrate) [Thompson 1997]; 0.025-0.033 mM for NADP+ (with 2,3-dihydro-2,5-dihydroxy-4H-benzopyran-4-one as cosubstrate) [Thompson 1997]; 3 mM for NAD+ (with 2,3-dihydro-2,5-dihydroxy-4H-benzopyran-4-one as cosubstrate) [Thompson 1997]
kcat in Pyricularia grisea: 0.38 s-1 for Scytalone [Thompson 1997]; 13 s-1 for Phenanthrenequinone [Thompson 1997]; 14 s-1 for 2,3-Dihydro-2,5-dihydroxy-4H-benzopyran-4-one [Thompson 1997, Thompson 1998]
Function in Pyricularia grisea: evolution (the enzyme is a member of the short-chain dehydrogenase/reductase (SDR) family of enzymes) [Schaetzle 2012]; metabolism (the enzyme catalyzes a step in 1,8-dihydroxynaphthalene-melanin biosynthesis, overview) [Schaetzle 2012]; structure-activity relationship of T4HNR and dynamics of its catalytic cycle, substrate docking study, the carboxylate of Ile274 might have an impact on substrate orientation, overview. Two orientations of tetralones in the active site of T4HNR revealed by docking studies: 1. si-face orientation (representing the preferential hydrophobic interaction of the methoxy group of substrate 5-methoxy-2-tetralone) and 2. the re-face orientation [Schaetzle 2012]
Variants in Pyricularia grisea: generation of the C-terminally Ile274-truncated variant T4HNR(1-273) [Schaetzle 2012]
Subunits in Pyricularia grisea: tetramer 4 * 30000, SDS-PAGE [Vidal-Cros 1994]; tetramer 4 * 29900, calculation from nucleotide sequence [Vidal-Cros 1994]
Molecular weight in Pyricularia grisea: 29900 4 * 29900, calculation from nucleotide sequence [Vidal-Cros 1994]; 30000 4 * 30000, SDS-PAGE [Vidal-Cros 1994]; 120400 gel filtration [Vidal-Cros 1994]
Storage in Pyricularia grisea: -20°C, with glycerol, stable over several months [Vidal-Cros 1994]
Crystal structure in Pyricularia grisea: crystal structure of the apoenzyme. The crystallographic study identifies one protein region close to the active site as flexible and suggests that this helix-loop-helix motif might act as a lid which covers the active site upon binding of the substrate [Andersson 1997]
Application in Pyricularia grisea: agriculture loss of efficacy of tricyclazole for the control of rice blast disease in the field is not due to resistance to tricyclazole [Zhang 2009]
Names used in Pyricularia grisea: 4HN [Zhang 2009]; T4HNR [Schaetzle 2012]
Specific activity (µmol/min/mg) in Pyricularia grisea: 18.4 [Vidal-Cros 1994]

Protein in Pyricularia oryzae: studied in [Wheeler 1988, Viviani 1993, Conradt 2015]; MGG_02252 (Q12634) [Chen 2016]
Natural substrates and products in Pyricularia oryzae: 1,3,6,8-Tetrahydroxynaphthalene + NADPH -> Scytalone + NADP+ (the enzyme is involved in the pentaketide pathway of melanin and flaviolin and 2-HJ) [Wheeler 1988]
Substrates and products in Pyricularia oryzae: 1,3,6,8-Tetrahydroxynaphthalene + NADPH -> Scytalone + NADP+ [Wheeler 1988]; 1,3,8-trihydroxynaphthalene + NADPH + H+ -> vermelone + NADP+ [Wheeler 1988]; 1,3,6,8-Tetrahydroxynaphthalene + NADPH -> Scytalone + NADP+ (r) [Viviani 1993]; 1,3,6,8-Tetrahydroxynaphthalene + NADPH -> Scytalone + NADP+ (spefific for NADPH) [Viviani 1993]; 1,3,8-trihydroxynaphthalene + NADPH + H+ -> vermelone + NADP+ (specific for NADPH) [Viviani 1993]; 2,3-dihydronaphthalene-1,4-dione + NADPH + H+ -> (4S)-4-hydroxy-3,4-dihydronaphthalen-1(2H)-one + NADP+ (product: 21% yield, 98% enantiomeric excess) [Conradt 2015]; 3,4-dihydronaphthalen-2(1H)-one + NADPH + H+ -> (2S)-1,2,3,4-tetrahydronaphthalen-2-ol + NADP+ (product: 77% yield, 61% enantiomeric excess) [Conradt 2015]; 5-hydroxy-2,3-dihydronaphthalene-1,4-dione + NADPH + H+ -> (4S)-4,8-dihydroxy-3,4-dihydronaphthalen-1(2H)-one + NADP+ (product: 9% yield, 95% enantiomeric excess) [Conradt 2015]; 6-methoxy-3,4-dihydronaphthalen-2(1H)-one + NADPH + H+ -> (2S)-6-methoxy-1,2,3,4-tetrahydronaphthalen-2-ol + NADP+ (product: 71% yield, 99% enantiomeric excess) [Conradt 2015]; 8-methoxy-3,4-dihydronaphthalen-2(1H)-one + NADPH + H+ -> (2R)-8-methoxy-1,2,3,4-tetrahydronaphthalen-2-ol + NADP+ (product: 75% yield, 99% enantiomeric excess) [Conradt 2015]
Cofactors in Pyricularia oryzae: NADPH [Wheeler 1988, Viviani 1993]; NADP+ [Viviani 1993]
Inhibitors (-) in Pyricularia oryzae: 2,3,4,5,6-Pentachlorobenzyl alcohol [Wheeler 1988]; Chlobenthiazone [Wheeler 1988]; Fthalide [Wheeler 1988]; the effect of melanin inhibitors on the enzyme activity can be used to predict their effect in preventing rice blast disease [Wheeler 1988]; N-Methyl-2-quinolone (weak) [Wheeler 1988]; Pyroquilon [Wheeler 1988]; s-Triazolo[4,3-a]-quinoline (weak) [Wheeler 1988]; Tricyclazole [Wheeler 1988, Chen 2016]; 1,3,8-Trihydroxynaphthalene (competitive to 1,3,6,8-tetrahydroxynaphthalene) [Viviani 1993]; Tricyclazole (noncompetitive with respect to 1,3,6,8-tetrahydroxynaphthalene, uncompetitive with respect to 1,3,8-trihydroxynaphthalene) [Viviani 1993]; 1-[(Z)-2-bromo-2-nitroethenyl]-3-fluorobenzene (high in vivo activities against Magnaporthe oryzae, EC50 9.5 ppm) [Chen 2016]; 1-[(Z)-2-bromo-2-nitroethenyl]-4-ethylbenzene (beta-nitrostyrene compound highest inhibitory activity among compounds analyzed) [Chen 2016]
IC50 in Pyricularia oryzae: 0.00023 mM for Tricyclazole (pH 7.0, 30°C) [Chen 2016]; 0.00029 mM for 1-[(Z)-2-bromo-2-nitroethenyl]-4-ethylbenzene (pH 7.0, 30°C) [Chen 2016]; 0.00058 mM for 1-[(Z)-2-bromo-2-nitroethenyl]-3-fluorobenzene (pH 7.0, 30°C) [Chen 2016]
KM in Pyricularia oryzae: 0.0087 mM for NADPH [Viviani 1993]; 0.079 mM for 1,3,6,8-Tetrahydroxynaphthalene [Viviani 1993]; 0.22 mM for Scytalone [Viviani 1993]
pH optimum in Pyricularia oryzae: 5.5 (reduction of 1,3,6,8-tetrahydroxynaphthalene) [Viviani 1993]; 7.5 (oxidation of scytalone) [Viviani 1993]
pH range in Pyricularia oryzae: 4.2-6.5 (pH 4.2: about 40% of maximal activity, pH 6.5: about 30% of maximal activity) [Viviani 1993]; 7-8 (pH 7.0: about 95% of maximal activity, pH 8.0: about 80% of maximal activity) [Viviani 1993]
Application in Pyricularia oryzae: agriculture (the effect of melanin inhibitors on the enzyme activity can be used to predict their effect in preventing rice blast disease) [Wheeler 1988]
Names used in Pyricularia oryzae: MGG_02252 [Chen 2016]

Protein in Fungi: studied in [Rostkowski 2007]
Natural substrates and products in Fungi: 1,3,6,8-Tetrahydroxynaphthalene + NADPH -> Scytalone + NADP+ (the enzyme is an essential enzyme in the biosynthesis of fungal melanin, DHN type melanin biosynthetic pathway) [Rostkowski 2007]; 1,3,8-trihydroxynaphthalene + NADPH + H+ -> vermelone + NADP+ (the enzyme is an essential enzyme in the biosynthesis of fungal melanin, DHN type melanin biosynthetic pathway) [Rostkowski 2007]
Substrates and products in Fungi: 1,3,6,8-Tetrahydroxynaphthalene + NADPH -> Scytalone + NADP+ [Rostkowski 2007]; 1,3,8-trihydroxynaphthalene + NADPH + H+ -> vermelone + NADP+ (theoretical studies on energies of 1,3,6,8-trihydroxynaphthalene conformer stability, its tautomeric forms and their rotamers, by different methods, overview) [Rostkowski 2007]
Cofactors in Fungi: NADPH [Rostkowski 2007]
Subunits in Fungi: structure analysis, overview [Rostkowski 2007]
Names used in Fungi: trihydroxynaphthalene reductase [Rostkowski 2007]

Protein in Colletotrichum lagenaria: studied in [Perpetua 1996, Tsuji 2003]
Natural substrates and products in Colletotrichum lagenaria: 1,3,6,8-Tetrahydroxynaphthalene + NADPH -> Scytalone + NADP+ (the enzyme is involved in melanin biosynthesis and pathogenicity) [Perpetua 1996]; 1,3,6,8-Tetrahydroxynaphthalene + NADPH -> Scytalone + NADP+ (involved in the biosynthesis of melanin) [Tsuji 2003]
Substrates and products in Colletotrichum lagenaria: 1,3,8-trihydroxynaphthalene + NADPH + H+ -> vermelone + NADP+ [Perpetua 1996, Tsuji 2003]; 1,3,6,8-Tetrahydroxynaphthalene + NADPH -> Scytalone + NADP+ [Tsuji 2003]
Cofactors in Colletotrichum lagenaria: NADPH [Perpetua 1996, Tsuji 2003]
Cloning in Colletotrichum lagenaria: complementation of a tetrahydroxynaphthalene reductase deficiency mutant [Tsuji 2003]

References:
[Wheeler 1988] Wheeler, M.H.; Greenblatt, G.A. The inhibition of melanin biosynthetic reactions in Pyricularia oryzae by compounds that prevent rice blast disease (1988), Exp. Mycol., 12, 151-160.
[Vidal-Cros 1994] Vidal-Cros, A.; Viviani, F.; Labesse, G.; Boccara, M.; Gaudry, M. Polyhydroxynaphthalene reductase involved in melanin biosynthesis in Magnaporthe grisea. Purification, cDNA cloning and sequencing (1994), Eur. J. Biochem., 219, 985-992.
[Thompson 1997] Thompson, J.E.; Basarab, G.S.; Andersson, A.; Lindqvist, Y.; Jordan, D.B. Trihydroxynaphthalene reductase from Magnaporthe grisea: realization of an active center inhibitor and elucidation of the kinetic mechanism (1997), Biochemistry, 36, 1852-1860.
[Andersson 1996a] Andersson, A.; Jordan, D.; Schneider, G.; Valent, B.; Lindqvist, Y. Crystallization and preliminary X-ray diffraction study of 1,3,8-trihydroxynaphthalene reductase from Magnaporthe grisea (1996), Proteins Struct. Funct. Genet., 24, 525-527.
[Perpetua 1996] Perpetua, N.S.; Kubo, Y.; Yasuda, N.; Takano, Y.; Furusawa, I. Cloning and characterization of a melanin biosynthetic THR1 reductase gene essential for appressorial penetration of Colletotrichum lagenarium (1996), Mol. Plant Microbe Interact., 9, 323-329.
[Viviani 1993] Viviani, F.; Vors, J.P.; Gaudry, M.; Marquet, A. Deoxygenation of polyphenols by ascomycetes: kinetic behavior of the NADPH-dependent naphthol dehydrogenase and inhibition by tricyclazole and its analogues (1993), Bull. Soc. Chim. Fr., 130, 395-404.
[Andersson 1996b] Andersson, A.; Jordan, D.; Schneider, G.; Lindqvist, Y. Crystal structure of the ternary complex of 1,3,8-trihydroxynaphthalene reductase from Magnaporthe grisea with NADPH and an active-site inhibitor (1996), Structure, 4, 1161-1170.
[Thompson 1998] Thompson, J.E.; Basarab, G.S.; Pierce, J.; Hodge, C.N.; Jordan, D.B. 2,3-Dihydro-2,5-dihydroxy-4H-benzopyran-4-one: a nonphysiological substrate for fungal melanin biosynthetic enzymes (1998), Anal. Biochem., 256, 1-6.
[Andersson 1997] Andersson, A.; Jordan, D.; Schneider, G.; Lindqvist, Y. A flexible lid controls access to the active site in 1,3,8-trihydroxynaphthalene reductase (1997), FEBS Lett., 400, 173-176.
[Tsuji 2003] Tsuji, G.; Sugahara, T.; Fujii, I.; Mori, Y.; Ebizuka, Y.; Shiraishi, T.; Kubo, Y. Evidence for involvement of two naphthol reductases in the first reduction step of melanin biosynthesis pathway of Colletotrichum lagenarium (2003), Mycol. Res., 107, 854-860.
[Brunskole 2008] Brunskole, M.; Stefane, B.; Zorko, K.; Anderluh, M.; Stojan, J.; Lanisnik Rizner, T.; Gobec, S. Towards the first inhibitors of trihydroxynaphthalene reductase from Curvularia lunata: Synthesis of artificial substrate, homology modelling and initial screening (2008), Bioorg. Med. Chem., 16, 5881-5889.
[Rostkowski 2007] Rostkowski, M.; Paneth, P. Analysis of conformer stability for 1,3,8-trihydroxynaphthalene: natural substrate of fungal trihydroxynaphthalene reductase (2007), J. Phys. Chem. B, 111, 8314-8320.
[Brunskole 2009] Brunskole, M.; Zorko, K.; Kerbler, V.; Martens, S.; Stojan, J.; Gobec, S.; Lanisnik Rizner, T. Trihydroxynaphthalene reductase of Curvularia lunata--a target for flavonoid action? (2009), Chem. Biol. Interact., 178, 259-267.
[Stojan 2009] Stojan, J.; Brunskole, M.; Rizner, T. Simultaneous binding of coenzyme and two ligand molecules into the active site of fungal trihydroxynaphthalene reductase (2009), Chem. Biol. Interact., 178, 268-273.
[Kristan 2009] Kristan, K.; Brunskole, M.; Stojan, J.; Rizner, T.L. Two homologous fungal carbonyl reductases with different substrate specificities (2009), Chem. Biol. Interact., 178, 295-302.
[Zhang 2009] Zhang, C.; Huang, X.; Wang, J.; Zhou, M. Resistance development in rice blast disease caused by Magnaporthe grisea to tricyclazole (2009), Pestic. Biochem. Physiol., 94, 43-47.
[Schaetzle 2012] Schaetzle, M.A.; Flemming, S.; Husain, S.M.; Richter, M.; Guenther, S.; Mueller, M. Tetrahydroxynaphthalene reductase: catalytic properties of an enzyme involved in reductive asymmetric naphthol dearomatization (2012), Angew. Chem. Int. Ed. Engl., 51, 2643-2646.
[Chen 2016] Chen, H.; Han, X.; Qin, N.; Wei, L.; Yang, Y.; Rao, L.; Chi, B.; Feng, L.; Ren, Y.; Wan, J. Synthesis and biological evaluation of novel inhibitors against 1,3,8-trihydroxynaphthalene reductase from Magnaporthe grisea (2016), Bioorg. Med. Chem., 24, 1225-1230.
[Conradt 2015] Conradt, D.; Schätzle, M.; Husain, S.; Müller, M. Diversity in reduction with short-chain dehydrogenases: tetrahydroxynaphthalene reductase, trihydroxynaphthalene reductase, and glucose dehydrogenase (2015), ChemCatChem, 7, 3116-3120.
[Saha 2019] Saha, N.; Mueller, M.; Husain, S.M. Asymmetric synthesis of natural cis-dihydroarenediols using tetrahydroxynaphthalene reductase and its biosynthetic implications (2019), Org. Lett., 21, 2204-2208 .